Organism: Aeropyrum pernix (strain ATCC 700893 / DSM 11879 / JCM 9820 / NBRC 100138 / K1)

Sub-pathway: UMP from uracil
Step 1 of 1: Uracil phosphoribosyltransferase, gene upp (APE_0545.1), UniProt Q9YEN3, EC 2.4.2.9
  UMP + diphosphate = 5-phospho-alpha-D-ribose 1-diphosphate + uracil [RHEA:13017]
  Cofactors: Mg(2+)
  Regulation: Allosterically activated by GTP.
  Evidence for the pathway: by sequence model

Pathway: UMP biosynthesis via salvage pathway (pyrimidine metabolism) in Aeropyrum pernix (strain ATCC 700893 / DSM 11879 / JCM 9820 / NBRC 100138 / K1).
